The mechanism underlying PSNP-induced hepatic lipid accumulation
Polystyrene nanoplastics induce hepatic steatosis by disrupting autophagic degradation of NCoR1 and suppressing PPARα-mediated fatty acid oxidation. Yuting Fang, et al. J Nanobiotechnology. 2026;24(NA). PMC13173803, F8

Schematic illustration of the mechanism underlying PSNP-induced hepatic lipid accumulation. PSNP exposure impairs hepatic autophagy, thereby blocking the autophagic degradation of NCoR1 and leading to its pathological accumulation. Simultaneously, PSNPs activate the mTOR/S6K2 pathway, promoting NCoR1 phosphorylation and nuclear translocation. Nuclear-localized NCoR1 binds to PPARα, suppressing transcription of fatty acid β-oxidation genes and reducing lipid catabolism, ultimately resulting in hepatic lipid accumulation

Text mining of the figure suggests these Homo sapiens genes: MTOR, NCOR1, ACSL3, CPT1A, ACOX1, HMGCS1
Text mining of the figure suggests these Mus musculus genes: Mtor, Ncor1, Acsl3, Cpt1a, Acox1, Hmgcs1
